Reaction: Acetyl-CoA + Heparan sulfate alpha-D-glucosaminide <-> Coenzyme A + Heparan sulfate N-acetyl-alpha-D-glucosaminide (SABIO-RK)